Curated chemical-gene interactions, Comparative Toxicogenomics Database
Organism: Mus musculus

The compound results in increased expression of protein:
- Hmox1, Nqo1 (PMID 21361338)

Interactions in context:
- the compound inhibits the reaction [IFNG protein results in increased abundance of Nitric Oxide] (PMID 21361338)
- the compound inhibits the reaction [IFNG protein results in increased expression of NOS2 protein] (PMID 21361338)

Compound: TBE 31 (MeSH C531972)
